Relations of Homo sapiens RPL9P18 in Comparative Toxicogenomics Database, through Pathway Commons

RPL9P18 is affected by chloropicrin [PMID 26352163, 28476498].